MNXR100419: Glycophosphatidylinositol (GPI) deacylase, endoplasmic reticulum

Reaction: hexadecanoate + Deacylated-glycophosphatidylinositol (GPI)-anchored protein = Glycophosphatidylinositol (GPI)-anchored protein + H2O
Not balanced or not checked.
Compounds:
- hexadecanoate (MNXM108; chebi:7896), C16H31O2, charge -1, SMILES CCCCCCCCCCCCCCCC(=O)[O-]
- Deacylated-glycophosphatidylinositol (GPI)-anchored protein (MNXM17162; biggM:dgpi_prot_hs)
- Glycophosphatidylinositol (GPI)-anchored protein (MNXM11720; biggM:gpi_prot_hs)
- H2O (WATER; mnx:WATER), H2O, charge 0, SMILES [H]O[H]

The same reaction in each source database:
- BiGG GPIDAer (Glycophosphatidylinositol (GPI) deacylase, endoplasmic reticulum): H+ + Deacylated-glycophosphatidylinositol (GPI)-anchored protein + Hexadecanoate (n-C16:0) = H2O H2O + Glycophosphatidylinositol (GPI)-anchored protein
